# CscR - Enterobacteriales

Organism: Enterobacteriales
Source: RegPrecise 3
Regulator type: Transcription factor
Regulation mode: repressor
Genomes: Klebsiella pneumoniae subsp. pneumoniae MGH 78578 (3 genes); Serratia proteamaculans 568 (2 genes); Proteus mirabilis HI4320 (2 genes)
Most common sites: TTATGGTAACGTTAACAAAA, AAAAGTTAACGTTAACATAA, TTATGTTAACGTTAACTTTT, TTTTGTTAACGTTACCATAA, AAATGTTAACGTTAACTTTT, TAAAGTTAACGTTAACAATA

Regulated gene orthologs, most conserved first:
- cscB (Sucrose permease, major facilitator superfamily): 3 of 3 genomes (KPN_03262, Spro_2083, PMI0850)
- cscA (Sucrose-6-phosphate hydrolase (EC 3.2.1.26)): 3 of 3 genomes (KPN_03261, Spro_2082, PMI2190)
- cscR (Sucrose utilization transcriptional regulator, LacI family): 1 of 3 genomes (KPN_03263)

Biological process: Sucrose utilization
Effector: Sucrose
Regulator family: LacI
